MNXR206571: reaction in the MetaNetX namespace

Reaction: 20-hydroperoxy-H4-neuroprostane + 4 16-peroxy-docosahexaenoate + 2 H2O = 5 (4Z,7Z,10Z,13Z,16Z,19Z)-docosahexaenoate + 7 O2
Not balanced or not checked.
Compounds:
- 20-hydroperoxy-H4-neuroprostane (MNXM1560451; vmhM:CE6451), C22H31O6, charge -1, SMILES CCC(/C=C\[C@H]1C2CC(OO2)[C@H]1C/C=C\C/C=C/C/C=C/CCC(=O)[O-])OO
- 16-peroxy-docosahexaenoate (MNXM164063; biggM:CE6438), C22H31O4, charge -1, SMILES CC/C=C/C=C/C(C/C=C/C/C=C/C/C=C/C/C=C/CCC(=O)[O-])OO
- H2O (WATER; mnx:WATER), H2O, charge 0, SMILES [H]O[H]
- (4Z,7Z,10Z,13Z,16Z,19Z)-docosahexaenoate (MNXM7161; chebi:77016), C22H31O2, charge -1, SMILES CC/C=C\C/C=C\C/C=C\C/C=C\C/C=C\C/C=C\CCC(=O)[O-]
- O2 (MNXM735438; chebi:15379), O2, charge 0, SMILES O=O

The same reaction in each source database:
- VMH RE2862C: 7 O2 + 5 cervonic acid, C22:6 n-3 => 2 Water + 4 16-peroxy-docosahexaenoate + 20-hydroperoxy-H4-neuroprostane
